Regulon: AlsR regulon
Species: Listeria welshimeri serovar 6b str. SLCC5334
Database: RegPrecise 3
Biological process: Allose utilization
Effector: Allose-6-phosphate
Regulator family: LacI
Regulator locus tag: lwe0703
Regulog: AlsR - Listeriaceae
Regulator type: Transcription factor
Regulation mode: repressor
Size: 3 genes in 2 operons
Method: comparative genomics reconstruction; positions are relative to the first gene's start codon

Regulated operons:
Operon alsE-alsI
  Sites: TTGAGTAAACGTTTATATAT at -200 (score 5.4); ATGGTAAAACGATTACCCGT at -83 (score 5.3); ATGAGTAATCGTTATCTCAA at -37 (score 5.6)
  alsE (lwe0704): D-allulose-6-phosphate 3-epimerase (EC 5.1.3.-)
  alsI (lwe0705): D-allose-6-phosphate isomerase (EC 5.3.1.-)
Operon alsR
  Sites: TTGAGATAACGATTACTCAT at -197 (score 5.6); ACGGGTAATCGTTTTACCAT at -151 (score 5.3); ATATATAAACGTTTACTCAA at -34 (score 5.4)
  alsR (lwe0703): Transcriptional regulator of D-allose utilization, LacI family
